N,N-Dihydroxy-L-tyrosine (cpd11185) in ModelSEED biochemistry

formula C9H10NO5, charge -1, mass 212.0; SMILES O=C([O-])[C@H](Cc1ccc(O)cc1)N(O)O; InChIKey QPHSFUGCBGILSS-QMMMGPOBSA-M

Synonyms: (2S)-2-(dihydroxyamino)-3-(4-hydroxyphenyl)propanoate; N,N-dihydroxy-L-tyrosinate

KEGG C15503; MetaCyc CPD-7070; ChEBI 57270

Formed in:
- NADPH + O2 + H+ + N-Hydroxy-L-tyrosine => H2O + NADP + N,N-Dihydroxy-L-tyrosine (rxn03082, EC 1.14.13.41)
- O2 + N-Hydroxy-L-tyrosine + Reduced flavin <=> H2O + H+ + N,N-Dihydroxy-L-tyrosine + Flavin (rxn45438)
- O2 + N-Hydroxy-L-tyrosine + reduced [NADPH--hemoprotein reductase] <=> H2O + H+ + N,N-Dihydroxy-L-tyrosine + oxidized [NADPH--hemoprotein reductase] (rxn49594)
Consumed in:
- H+ + N,N-Dihydroxy-L-tyrosine => H2O + CO2 + (Z)-4-Hydroxyphenylacetaldehyde-oxime (rxn04971, EC 1.14.13.41)
- H+ + N,N-Dihydroxy-L-tyrosine => H2O + CO2 + (E)-4-Hydroxyphenylacetaldehyde-oxime (rxn46615)